Automatic matches of the figure's words to Homo sapiens gene names (unchecked): WNT3A, WNT5A, FZD2, ROR1, ROR2, LRP6, CTNNB1, MYC

Caption: Simplified schematic view of β-catenin-dependent and -independent signaling pathways and the crosstalk between each other. Blue boxes indicate inhibited signaling factors and actions, red boxes depict activated signaling factors and actions following FZD2 blockade, which were revealed in this study. Wnt3a activates the β-catenin pathway by interacting with FZD2 and LRP6. When Wnt5a acts on FZD2 it may compete with Wnt3a, thereby inhibiting the β-catenin pathway. However, Wnt5a activates the Rac/JNK pathways. Downregulation of FZD2 inhibits the β-catenin pathway and the Rac/JNK pathways in NB cells. Blocking the action of Wnt5a on these pathways by blocking FZD2 could promote the activation of other β-catenin-independent Wnt pathways. Consequently, increased availability of Wnt5a protein may interact with receptor ROR1/2 or FZD to activate the PI3K/AKT and PKC pathway, leading to the activation of target genes, which normally suppress proliferation and migration. These actions, perhaps along with modulation of the activity of other non-canonical pathways (e.g. Rac/JNK), mediate the anti-proliferative and anti-migratory effects of Wnts following FZD2 blockade. In addition, Wnts acting via FZD and growth factor receptors also activate ERK. It is unclear, whether Wnt3a may also activate a β-catenin-independent pathway and/or contributes to ERK-activation. Phosphorylation of ERK alone or alteration of the p-ERK/p-AKT ratio in turn may regulate proliferation depending on the signaling strength thus counteracting or supporting the anti-proliferative effects of FZD2 blockade.
Paper: Frizzled2 signaling regulates growth of high-risk neuroblastomas by interfering with β-catenin-dependent and β-catenin-independent signaling pathways. Karin Zins, et al. Oncotarget. 2016 Jul 19;7(29):46187-46202. PMC5216790, Figure 6
Pathway figure: Frizzled2 signaling regulates growth of high-risk neuroblastomas by interfering with Beta-catenin-dependent and Beta-catenin-independent signaling pathways
